# CHD4
Type: protein
Organism: Homo sapiens
Identifier: Q14839
Protein name: ATP-dependent chromatin remodeler CHD4

Curated causal relations that act on it:
1. MBD2 (Methyl-CpG-binding domain protein 2) represses the expression of CHD4 by transcriptional regulation (indirect).
  Evidence (PMID 23071088; Mus musculus, B-lymphocyte): MBD2 and multiple domains of CHD4 are required for transcriptional repression by Mi-2/NuRD complexes